Organism: Homo sapiens
Source: CollecTRI2
Regulator class: other regulator or complex
Content: signed links from curated resources and from text mining of abstracts (ExTRI2); counts in brackets are statements of an increase or a decrease

Activated targets (1):
- FOS (Fos proto-oncogene, AP-1 transcription factor subunit): GOA

Regulator: RAMP3 (receptor activity modifying protein 3)
